Relations of Homo sapiens ACTR1A in Comparative Toxicogenomics Database, through Pathway Commons
This database curates links between chemicals and genes. Its gene-to-gene pairs are inferred by rule, often only because both genes are linked to the same chemical, so the cited papers may not show a direct effect.

ACTR1A has its expression controlled by FGF2 [PMID 37664457]; INS [PMID 28628672].
ACTR1A is affected by 3-isobutyl-1-methyl-7H-xanthine [PMID 28628672]; Cuprizon [PMID 34122009]; Delta(9)-tetrahydrocannabinol [PMID 18454173]; Selenium [PMID 19244175]; T-2 toxin [PMID 34581912]; Vitamin E [PMID 19244175]; atrazine [PMID 22378314]; benzatropine [PMID 34122009]; bisphenol A [PMID 34186270, 37567409]; bisphenol F [PMID 28628672]; butyric acid [PMID 34581912]; cisplatin [PMID 27392435]; cobalt dichloride [PMID 19376846]; copper(II) sulfate [PMID 19549813]; dexamethasone [PMID 28628672]; diallyl trisulfide [PMID 34995734]; doxorubicin [PMID 29803840]; hydrogen peroxide [PMID 34581912]; indometacin [PMID 28628672]; ivermectin [PMID 32959892]; quercetin [PMID 21632981]; sodium arsenite [PMID 34032870]; tanespimycin [PMID 31370342]; valproic acid [PMID 25979313].